Animal models of skin disease for drug discovery
Animal models of skin disease for drug discovery. Pinar Avci, et al. Expert Opin Drug Discov. ;8(3):331-355. PMC3580014, F4

AD. Illustration of pathophysiological pathway in chronic and acute AD.

Possible Homo sapiens genes, matched automatically to the figure's text: CXCL10, CXCL11, CXCL12, CXCL13, CXCL14, CXCL9, PF4, CXCL1, CXCL2, CXCL3, CXCL5, CXCL6, CXCL8, PPBP, TSLP, IL13, IL10, IL4, NELFCD, IL12A, IL12B, SELPLG
